Target: hsa-miR-18b-5p
Organism: Homo sapiens
Identifier: MIMAT0001412

Regulation collected from pathway and interaction resources:
- E2F1 (Transcription factor E2F1) regulates transcription of hsa-miR-18b-5p [TransmiR; PMID 19034270]
- ESR1 (Estrogen receptor) induces transcription of hsa-miR-18b-5p [TransmiR; PMID 19706389]
- JUN (Transcription factor Jun) induces transcription of hsa-miR-18b-5p [TransmiR; PMID 23681229]
- MAX (Protein max) induces transcription of hsa-miR-18b-5p [TransmiR; PMID 20080637]
- MITF (Microphthalmia-associated transcription factor) regulates transcription of hsa-miR-18b-5p [TransmiR; PMID 19056895]
- MYC (Myc proto-oncogene protein) induces transcription of hsa-miR-18b-5p [TransmiR; PMID 23681229]
- MYCN (N-myc proto-oncogene protein) induces transcription of hsa-miR-18b-5p [TransmiR; PMID 20080637]
- RUNX1 (Runt-related transcription factor 1) represses transcription of hsa-miR-18b-5p [TransmiR; PMID 17589498]